Curated chemical-gene interactions, Comparative Toxicogenomics Database
Organism: Macaca mulatta

Effects on cell and tissue processes:
- the compound results in decreased viral life cycle, in Kidney, Cell Line (PMID 15797214)

Compound: bananin (MeSH C487581)
